Biotin biosynthesis in Ralstonia pickettii (strain 12J)

Class: Cofactor biosynthesis

Member: 8-amino-7-oxononanoate synthase, gene bioF (Rpic_1372), UniProt B2UBJ3, EC 2.3.1.47
  6-carboxyhexanoyl-[ACP] + L-alanine + H(+) = (8S)-8-amino-7-oxononanoate + holo-[ACP] + CO2 [RHEA:42288]
  Cofactors: pyridoxal 5'-phosphate
  Evidence for the pathway: by sequence model

Sub-pathway: biotin from 7,8-diaminononanoate
Step 1 of 2: ATP-dependent dethiobiotin synthetase BioD, gene bioD (Rpic_1373), UniProt B2UBJ4, EC 6.3.3.3
  (7R,8S)-7,8-diammoniononanoate + CO2 + ATP = (4R,5S)-dethiobiotin + ADP + phosphate + 3 H(+) [RHEA:15805]
  Cofactors: Mg(2+)
  Location: Cytoplasm
  Evidence for the pathway: by sequence model
Step 2 of 2: Biotin synthase, gene bioB (Rpic_0117), UniProt B2UDA1, EC 2.8.1.6
  (4R,5S)-dethiobiotin + (sulfur carrier)-SH + 2 reduced [2Fe-2S]-[ferredoxin] + 2 S-adenosyl-L-methionine = (sulfur carrier)-H + biotin + 2 5'-deoxyadenosine + 2 L-methionine + 2 oxidized [2Fe-2S]-[ferredoxin] [RHEA:22060]
  Cofactors: [4Fe-4S] cluster, [2Fe-2S] cluster
  Function: Catalyzes the conversion of dethiobiotin (DTB) to biotin by the insertion of a sulfur atom into dethiobiotin via a radical-based mechanism.
  Evidence for the pathway: by sequence model
